GA2oxA9 is responsible for semidwarf and overgrowth phenotypes
Rht18 Semidwarfism in Wheat Is Due to Increased GA 2-oxidaseA9 Expression and Reduced GA Content. Brett A. Ford, et al. Plant Physiol. 2018 May;177(1):168-180. PMC5933146, F7

GA2oxA9 is responsible for semidwarf and overgrowth phenotypes. Increased expression of GA2oxA9 stimulates conversion of GA12 and GA53 to inactive GA110 and GA97, respectively. This reduces flux in the GA biosynthetic pathway, resulting in lower contents of bioactive GA1 and semidwarfism. Mutations in GA2oxA9 cause loss of protein function and impair the conversion of GA12 and GA53 to inactive GA110 and GA97. This restores flux through the GA biosynthetic pathway, increasing GA1 content and restoring plant height.

Candidate Homo sapiens genes, from OCR of the figure and alias matching: GNAI2, GNA15, ETFA, GNAO1, GNA11, GNAQ, GNAL, GNAI3, GNAT3, GNA14, GNAI1, GNAZ, GNAS, GNAT1, GNAT2
